Drug: Elivaldogene autotemcel (USAN/INN)
KEGG drug D12150
Also called: Skysona (TN)

[Properties]
Type: Cellular therapy product

[Efficacy]
Methabolic disease therapeutic agent (perosisomal disease)

[Diseases]
Cerebral adrenoleukodystrophy

[Targets]
ABCD1 (ALDP)

[Pathways of the targets]
ABC transporters (hsa02010)
Peroxisome (hsa04146)

[Classification]
Anatomical Therapeutic Chemical (ATC) classification > A ALIMENTARY TRACT AND METABOLISM > A16 OTHER ALIMENTARY TRACT AND METABOLISM PRODUCTS > A16A OTHER ALIMENTARY TRACT AND METABOLISM PRODUCTS > A16AX Various alimentary tract and metabolism products > A16AX21 Elivaldogene autotemcel
Target-based classification of drugs > Transporters > ABC transporters > ABCD (ALD) subfamily > ABCD1 (ALDP)
New drug approvals in the USA [br08319.html] > Cellular and gene therapy products
New drug approvals in Europe [br08329.html] > European public assessment reports (EPAR) authorised medicine
New drug approvals in Europe [br08329.html] > Cellular and gene therapy products
New drug approvals in the USA, Europe and Japan [br08328.html] > Approval dates by FDA, EMA and PMDA

[Comment]
Treatment of cerebral adrenoleukodystrophy
ATC code: A16AX21
Product: D12150<US>

[Cross-references]
PubChem: 497620563
